Automatic matches of the figure's words to Homo sapiens gene names (unchecked): RNF145, HMGCR, ACAT2, APOB
Automatic matches of the figure's words to Mus musculus gene names (unchecked): Sel1l, Rnf145, Hmgcr, Acat2, Apob

Caption: The biosynthetic pathway that leads to the generation of ergosterol (in yeast and fungi) and cholesterol (in higher organisms). The ergosterol and cholesterol biosynthetic pathways are catalyzed by a cascade of enzymes, including those shown as well as others that were not highlighted in the text. Select examples of feedback loops are also shown. Key enzymes regulated by ERAD in yeast (ergosterol biosynthetic pathway, in blue) and mammals (cholesterol biosynthetic pathway, in orange) are also noted. Two factors (ApoB and ACAT2) that act after cholesterol synthesis in mammals are also highlighted. Where studied, select examples of proteins that facilitate substrate degradation by the ERAD pathway and that act on specific enzymes in these pathways are displayed in bold.
Paper: The Targeting of Native Proteins to the Endoplasmic Reticulum-Associated Degradation (ERAD) Pathway: An Expanding Repertoire of Regulated Substrates. Deepa Kumari, et al. Biomolecules. 2021 Aug;11(8):1185. PMC8393694, F2
Pathway figure: Targeting of Native Proteins to the Endoplasmic Reticulum-Associated Degradation (ERAD) Pathway: An Expanding Repertoire of Regulated Substrates
